PUS7L (Homo sapiens): relations recorded in Comparative Toxicogenomics Database

PUS7L is affected by (-)-epigallocatechin 3-gallate [PMID 22079256]; 17beta-estradiol [PMID 23019147, 31614463]; N(alpha)-methyl-L-tryptophan [PMID 31054353]; aflatoxin B1 [PMID 27153756]; aflatoxin M1 [PMID 30928695]; all-trans-retinoic acid [PMID 33167477]; alpha phellandrene [PMID 25075043]; atrazine [PMID 22378314]; cadmium atom [PMID 35301059]; copper(II) sulfate [PMID 19549813]; coumarin [PMID 35688186]; cyclosporin A [PMID 25562108, 27989131]; dicrotophos [PMID 28302478]; doxorubicin [PMID 29803840]; ethyl methanesulfonate [PMID 23649840]; formaldehyde [PMID 23649840]; kojic acid [PMID 16595896]; perfluorooctane-1-sulfonic acid [PMID 27153767]; permethrin [PMID 37047231]; potassium chromate [PMID 22079256]; sunitinib [PMID 31533062]; urethane [PMID 28818685]; valproic acid [PMID 29154799]; vorinostat [PMID 27188386].